Ortholog: HTH-type transcriptional regulator / antitoxin MqsA
KEGG ortholog K13655
Symbol: mqsA

Genes in model organisms:
  Escherichia coli K-12 MG1655: mqsA
